Text mining of the figure suggests these Homo sapiens genes: SRC, EGFR, GRB2, HRAS, RAF1, ECM1, MMP9, MYC, ATF5, GSK3B, CTNNB1, TGFB2, APC, TNF, NFKB2

Caption: Genes in cancer-related pathways. Genes in the ‘Focal adhesion’, ‘Wnt signaling pathway’ and ‘MAPK signaling’ pathway. The cyan rectangle indicates differentially expressed genes (DE genes), and the red rectangle indicates genes with a differentially methylated region (DMR gene).
Paper: Integrated analyses of DNA methylation and hydroxymethylation reveal tumor suppressive roles of ECM1, ATF5, and EOMES in human hepatocellular carcinoma. Fei Gao, et al. Genome Biol. 2014;15(12):533. PMC4253612, F3
Pathway figure: Genes in cancer-related pathways
